DTTP biosynthesis in Pseudothermotoga lettingae (strain ATCC BAA-301 / DSM 14385 / NBRC 107922 / TMO) (Thermotoga lettingae)

Class: Pyrimidine metabolism

Member: Flavin-dependent thymidylate synthase, gene thyX (Tlet_1637), UniProt A8F7Q7, EC 2.1.1.148
  dUMP + (6R)-5,10-methylene-5,6,7,8-tetrahydrofolate + NADPH + H(+) = dTMP + (6S)-5,6,7,8-tetrahydrofolate + NADP(+) [RHEA:29043]
  Cofactors: FAD
  Evidence for the pathway: by sequence model
